LAG2 (SGD:S000005385)
Organism: Saccharomyces cerevisiae S288C
Type: Gene Ontology causal activity model

Annotated activities:
- LAG2 acts in negative regulation of protein ubiquitination [PMID 19942853]
- LAG2 has no recorded molecular function [GO_REF:0000015]
Other statements:
- LAG2 (located in mitochondrion) [PMID 16823961]